Organism: Homo sapiens
Source: CollecTRI2
Regulator class: candidate transcription cofactor
Content: signed links from curated resources and from text mining of abstracts (ExTRI2); counts in brackets are statements of an increase or a decrease

Activated targets (20):
- TSHB (thyroid stimulating hormone subunit beta): ExTRI2; PMID 20807761
- ERBB2 (erb-b2 receptor tyrosine kinase 2): ExTRI2; PMID 21826226
- NES (nestin): ExTRI2; PMID 21826226
- POU5F1 (POU class 5 homeobox 1): ExTRI2 (2 up, 1 down); PMID 17113034, 20353723, 18311153
- YY1 (YY1 transcription factor): ExTRI2; PMID 33158935
- SOX4 (SRY-box transcription factor 4): ExTRI2; PMID 26802803
- SBDS (SBDS ribosome maturation factor): ExTRI2; PMID 20305640
- TH (tyrosine hydroxylase): ExTRI2; PMID 25661788
- NANOG (Nanog homeobox): ExTRI2; PMID 20353723
- SLC18A3 (solute carrier family 18 member A3): ExTRI2; PMID 25661788
- DBH (dopamine beta-hydroxylase): ExTRI2; PMID 25661788
- RHOB (ras homolog family member B): ExTRI2 (2 up, 0 down); PMID 31306658
- SOX9 (SRY-box transcription factor 9): ExTRI2; PMID 21826226
- PRL (prolactin): ExTRI2; PMID 20807761
- NKX6-1 (NK6 homeobox 1): ExTRI2; PMID 23382448
- DNMT1 (DNA methyltransferase 1): ExTRI2; PMID 18311151
- CHAT (choline O-acetyltransferase): ExTRI2; PMID 25661788
- CEBPB (CCAAT enhancer binding protein beta): ExTRI2; PMID 35067718
- NTRK1 (neurotrophic receptor tyrosine kinase 1): ExTRI2; PMID 25661788
- GH1 (growth hormone 1): ExTRI2; PMID 20807761

Repressed targets (19):
- E2F3 (E2F transcription factor 3): ExTRI2; PMID 22993445
- IFNG (interferon gamma): ExTRI2; PMID 22379033
- ITGA2B (integrin subunit alpha 2b): ExTRI2; PMID 26773046
- ITGB3 (integrin subunit beta 3): ExTRI2; PMID 26773046
- CACNB3 (calcium voltage-gated channel auxiliary subunit beta 3): ExTRI2; PMID 26773046
- AZGP1 (alpha-2-glycoprotein 1, zinc-binding): ExTRI2; PMID 27695046
- TGFB1 (transforming growth factor beta 1): ExTRI2; PMID 24835278
- APOE (apolipoprotein E): ExTRI2 (2 up, 1 down); PMID 33285223
- JAG2 (jagged canonical Notch ligand 2): ExTRI2 (0 up, 2 down); PMID 25643827
- RBL2 (RB transcriptional corepressor like 2): ExTRI2 (1 up, 1 down); PMID 18311151, 22969435
- TLR2 (toll like receptor 2): GOA; PMID 22105995
- CCND1 (cyclin D1): ExTRI2; PMID 28090171
- FGF9 (fibroblast growth factor 9): ExTRI2; PMID 25978641
- EFNA3 (ephrin A3): GOA; PMID 23322395
- HMGCR (3-hydroxy-3-methylglutaryl-CoA reductase): ExTRI2; PMID 28112179
- SOX2 (SRY-box transcription factor 2): ExTRI2 (1 up, 1 down); PMID 20353723, 22993445
- MIR150 (microRNA 150): ExTRI2; PMID 37525425
- NFE2L2 (NFE2 like bZIP transcription factor 2): ExTRI2; PMID 32737764
- MIR122 (microRNA 122): ExTRI2 (2 up, 1 down); PMID 23498953, 37394005

Targets with no sign in the literature, given a positive sign by the database's default rules (5):
- RECK (reversion inducing cysteine rich protein with kazal motifs): ExTRI2; PMID 28740544
- CLDN5 (claudin 5): ExTRI2; PMID 26510868
- MIR15B (microRNA 15b): ExTRI2; PMID 30985893
- TIMP3 (TIMP metallopeptidase inhibitor 3): ExTRI2; PMID 28740544
- TNRC6A (trinucleotide repeat containing adaptor 6A): ExTRI2; PMID 20353723

Regulator: DICER1 (dicer 1, ribonuclease III)
